A compound

[Properties]
- Formula: C12H8Cl2
- Exact mass: 222.0003
- Mol weight: 223.0979

This compound is 3,5-Dichlorobiphenyl.
KEGG compound C14356
Also called: PCB 14

[Cross-references]
- CAS: 34883-41-5
- PubChem: 17395356
- ChEBI: 34326
- NIKKAJI: J147.960A
